Cholic Acid
Homo sapiens, Comparative Toxicogenomics Database, MeSH D019826

Cholic Acid results in increased expression of mRNA:
- ABCB11, ABCC2, ABCC3, ABCG5, FGF19, GPBAR1, NR0B2, NR1H4, SLC51A, SLC51B, SLCO1B3 (PMID 25055961)

Cholic Acid results in decreased expression of mRNA:
- CYP7A1, CYP8B1, SLC10A1 (PMID 25055961)

Cholic Acid results in increased activity of protein:
- NR1H4 (PMID 22561792)
- NR1I2 (PMID 27871908)

Cholic Acid results in decreased activity of protein:
- ABCB11 (PMID 24014644)

Cholic Acid metabolite results in decreased activity of protein:
- CYP3A4 (PMID 27871908)

Cholic Acid binds to protein:
- NR1H4 (PMID 19965603)

Cholic Acid metabolite results in increased activity of protein:
- NR1I2 (PMID 27871908)

Cholic Acid results in increased localization of protein:
- VDR (PMID 20371703)

Interactions in context:
- Cholic Acid inhibits the reaction [ABCB11 protein results in increased transport of Taurocholic Acid] (PMID 24014644)
- Cholic Acid inhibits the reaction [ABCC1 protein results in increased export of 2',7'-bis-(carboxypropyl)-5(6)-carboxyfluorescein] (PMID 16101123)
- Cholic Acid promotes the reaction [CYP3A4 protein results in increased oxidation of 7-benzyloxy-4-trifluoromethylcoumarin] (PMID 19299527)
- [Cholic Acid results in increased activity of NR1H4 protein] which binds to FGF19 promoter (PMID 22561792)
- [[Cholic Acid results in increased activity of NR1H4 protein] which binds to FGF19 promoter] which results in increased expression of FGF19 mRNA (PMID 22561792, 22561792)
- Cholic Acid binds to and results in increased activity of GPBAR1 protein (PMID 18180267)
- Cholic Acid analog binds to and results in increased activity of NR1H4 protein (PMID 13130122)
- Cholic Acid binds to and results in increased activity of NR1H4 protein (PMID 13130122)
- SLC10A1 protein results in increased uptake of Cholic Acid (PMID 34079822)
- Sodium deficiency inhibits the reaction [SLC10A1 protein results in increased uptake of Cholic Acid] (PMID 34079822)
- SLC10A2 protein results in increased uptake of Cholic Acid (PMID 34079822)
- Sodium deficiency inhibits the reaction [SLC10A2 protein results in increased uptake of Cholic Acid] (PMID 34079822)
- Cholic Acid inhibits the reaction [SLC27A5 protein results in increased uptake of Fatty Acids] (PMID 22531947)
- SLCO1B1 protein results in increased uptake of Cholic Acid (PMID 16534140)
- SLCO1B1 SNP results in increased abundance of Cholic Acid (PMID 22022402)
- SLCO1B3 protein results in increased uptake of Cholic Acid (PMID 16534140)
- Rutin promotes the reaction [SLCO2B1 protein results in increased uptake of Cholic Acid] (PMID 24285294)
- SLCO2B1 protein results in increased uptake of Cholic Acid (PMID 24285294)
- SULT2A1 protein results in increased sulfation of Cholic Acid (PMID 20102295)

Effects on cell and tissue processes:
- [Clavulanic Acid results in decreased bile acid metabolic process] which results in decreased abundance of Cholic Acid, in Hepatocytes, Cells, Cultured (PMID 34767876)
- [Ribavirin affects bile acid metabolic process] which results in increased abundance of Cholic Acid, in Lung, Cell Line, Tumor (PMID 36529159)
